CircRNAs play a pivotal role in the advancement of esophageal cancer by modulating the Wnt pathway through diverse mechanisms
Unraveling the crosstalk: circRNAs and the wnt signaling pathway in cancers of the digestive system. Yu Zhang, et al. Noncoding RNA Res. 2024 Sep;9(3). PMC10995981, F2

CircRNAs play a pivotal role in the advancement of esophageal cancer by modulating the Wnt pathway through diverse mechanisms. circABCA13 acts as a miR-4429 sponge, augmenting SRXN1 expression and consequently promoting the progression of esophageal squamous cell carcinoma (ESCC) through Wnt/β-catenin pathway activation. In ESCC cells, circ0000277 functions as a miR-873-5p sponge, elevating SOX4 expression and concurrently activating the Wnt/β-catenin signaling pathway by sequestering miR-873-5p. circPVT1 serves as a miR-30a-5p sponge, influencing chemosensitivity by inhibiting FZD3 expression, thereby modulating chemosensitivity through ferroptosis and the Wnt/β-catenin pathways. circ001275 acts as a miR-370-3p sponge, directly interacting with and activating Wnt7a. circITCH acts as a sponge for miR-7, miR-17, and miR-214, leading to increased ITCH expression that effectively restrains the Wnt/β-catenin pathway

Possible Homo sapiens genes, matched automatically to the figure's text: SRXN1, ITCH, SOX4, CTNNB1, FZD3
